Organism: Plasmodium falciparum 3D7
EC: 1.1.1.267
Specific function: Catalyzes the NADP-dependent rearrangement and reduction of 1-deoxy-D-xylulose-5-phosphate (DXP) to 2-C-methyl-D-erythritol 4-phosphate (MEP).
Domains: DXP_redisom_C (PF08436), DXP_reductoisom (PF02670), DXPR_C (PF13288)

Pathways
Biosynthesis of secondary metabolites (map01110); isopentenyl diphosphate biosynthesis via DXP pathway; Terpenoid backbone biosynthesis (map00900)

Associated metabolites
2-C-Methyl-D-erythritol

Gene Ontology
Biological process: isopentenyl diphosphate biosynthetic process, methylerythritol 4-phosphate pathway involved in terpenoid biosynthetic process
Cellular component: apicoplast
Molecular function: manganese ion binding; NADPH binding; 1-deoxy-D-xylulose-5-phosphate reductoisomerase activity

References
PMID 12368864

Protein: 1-deoxy-D-xylulose 5-phosphate reductoisomerase, apicoplastic (gene DXR, UniProt Q8IKG4, HMDBP12206); also called 1-deoxyxylulose-5-phosphate reductoisomerase, DOXP reductoisomerase, DXP reductoisomerase